Disease: Retinoschisis
KEGG disease H02475
Category: Congenital malformation

Retinoschisis (RS) is a retinal disorder with macular degeneration. In most cases, juvenile retinoschisis is transmitted as an X-linked recessive trait. The RS1 gene responsible for X-linked juvenile retinoschisis (XLRS) was discovered by positional cloning.

Genes:
* RS1 (retinoschisin 1)

Subgroups:
* X-linked juvenile retinoschisis (XLRS)

Classification:
* Human diseases in ICD-11 classification > 20 Developmental anomalies > Structural developmental anomalies primarily affecting one body system > Structural developmental anomalies of the eye, eyelid or lacrimal apparatus > LA13  Structural developmental anomalies of the posterior segment of eye

Cross-references:
* ICD-11: LA13.3
* MeSH: D041441
* OMIM: 312700

References:
* Hayashi T et al. Four Japanese male patients with juvenile retinoschisis: only three have mutations in the RS1 gene. Am J Ophthalmol 138:788-98 (2004) doi:10.1016/j.ajo.2004.06.031
* Lesch B et al. Clinical and genetic findings in Hungarian patients with X-linked juvenile retinoschisis. Mol Vis 14:2321-32 (2008)
